A biosynthetic gene cluster
Organism: uncultured bacterium (NCBI taxon 77133)
Biosynthetic class: PKS
Locus: KX523614.1
Annotation: completeness unknown, quality questionable.

Genes, in cluster order
ANY57956.1 (400 aa, + strand): trehalose-phosphate synthase
ANY57957.1 (299 aa, - strand): thiamine biosynthesis protein
ANY57958.1 (448 aa, - strand): cytochrome p450. predicted role: biosynthetic, additional; domains p450
ANY57959.1 (461 aa, - strand): MtcA FAD-linked oxidase. predicted role: biosynthetic, additional
ANY57960.1 (457 aa, - strand): tryptophan synthase. predicted role: biosynthetic, additional; domains PALP
ANY57961.1 (170 aa, - strand): MtcB Thioesterase Type II
ANY57962.1 (142 aa, + strand): MtcC 4'-phosphopantetheinyl transferase
ANY57963.1 (309 aa, + strand): MtcD ACP S-malonyltransferase. predicted role: biosynthetic, additional; domain order PKS_AT
ANY57964.1 (251 aa, + strand): MtcE 3-ketoacyl-ACP reductase. predicted role: biosynthetic, additional; domain order PKS_KR
ANY57965.1 (95 aa, + strand): MtcF Acyl carrier protein. predicted role: biosynthetic, additional; domain order PP-binding
ANY57966.1 (169 aa, + strand): MtcG beta-hydroxyacyl-ACP dehydratase. predicted role: biosynthetic, additional
ANY57967.1 (311 aa, + strand): MtcH Aminomethyltransferase
ANY57968.1 (808 aa, + strand): MtcI Ketosynthase KS:KS*. predicted role: biosynthetic; domain order PKS_KS(Iterative-KS) - PKS_KS(Iterative-KS)
ANY57969.1 (136 aa, + strand): hypothetical protein
ANY57970.1 (247 aa, + strand): Short chain dehydrogenase. predicted role: biosynthetic, additional; domain order PKS_KR
ANY57971.1 (356 aa, + strand): Amidohydrolase
ANY57972.1 (127 aa, + strand): MtcJ 4'-phosphopantetheinyl transferase
ANY57973.1 (470 aa, + strand): MtcK Amidotransferase. predicted role: biosynthetic, additional; domains GATase_7, Asn_synthase
ANY57974.1 (370 aa, + strand): hypothetical protein
ANY57975.1 (469 aa, + strand): beta-carotene monooxygenase
ANY57976.1 (223 aa, + strand): acetyltransferase. predicted role: biosynthetic, additional
ANY57977.1 (252 aa, + strand): hypothetical protein. domain order Polyketide_cyc2
ANY57978.1 (402 aa, + strand): Cytochrome P450. predicted role: biosynthetic, additional; domains p450
ANY57979.1 (363 aa, + strand): Aminotransferase. predicted role: biosynthetic, additional; domain order Aminotran_5
ANY57980.1 (78 aa, + strand): hypothetical protein
ANY57981.1 (353 aa, + strand): hypothetical protein. predicted role: biosynthetic, additional; domains Peptidase_S9
ANY57982.1 (183 aa, - strand): PadR transcriptional regulator. predicted role: regulatory
ANY57983.1 (175 aa, + strand): membrane protein
ANY57984.1 (391 aa, + strand): membrane protein. predicted role: biosynthetic, additional
ANY57985.1 (210 aa, + strand): membrane protein
ANY57986.1 (402 aa, + strand): hypothetical protein

References: PMID 27447056

This cluster makes metatricycloene (MIBiG BGC0001369).

Compounds
metatricycloene: C22H23NO4, 365.1627 Da; SMILES NC(=O)\C=C\C=C\C1C=CC2C=CC3OC(\C=C\C=C\C=C\C(O)=O)C1C23